Engineering Yarrowia lipolytica to Produce Itaconic Acid From Waste Cooking Oil
Engineering Yarrowia lipolytica to Produce Itaconic Acid From Waste Cooking Oil. Lanxin Rong, et al. Front Bioeng Biotechnol. 2022;10:888869. PMC9083544, F1

Simplified schematic of IA biosynthetic pathway in Y. lipolytica. Engineered Y. lipolytica uptakes and converts extracellular carbon sources such as glucose and waste cooking oil into IA products. Genes and metabolites of the native TCA and glyoxylate cycle pathway are identified in black, while heterologously introduced genes are shown in green and the endogenous genes used in this paper are shown in red. LIP2, lipases; POX1-6, six difffferent acyl-CoA oxidases; MFE1, multifunctional enzyme; POT1, peroxisomal thiolase; PEX10, a proteins required for peroxisome assembly; CAT, carnitine acetyltransferases; ICL, isocitrate lyase; CAD, iso-aconitic acid decarboxylase; ACO, aconitase; MLS, malate synthase; MDH, malate dehydrogenase; CIT, citrate synthase.

Possible Homo sapiens genes, matched automatically to the figure's text: CAD, CIT, PEX10
